NAD salvage pathway V (PNC V cycle)

Organism: Arabidopsis thaliana
Source: AraCyc PMN 17

Identifier: PWY3O-4107
Pathway class: NAD Biosynthesis

Summary:
General Background Nicotinamide adenine dinucleotide (NAD) and its phosphorylated derivative, nicotinamide adenine dinucleotide phosphate (NADP) are two of the most important coenzymes in redox reactions in the cell. Generally, NAD is involved in catabolic reactions, while NADP is involved in anabolic reactions. Because of the positive charge on the nitrogen atom in the nicotinamide ring, the oxidized forms of these compounds are often depicted as NAD+ and NADP+, respectively. Most oxidation reactions in cells are accomplished by the removal of hydrogen atoms. In reactions where NAD or NADP participate, two hydrogen atoms are typically removed from the substrate. During the reduction of NAD+ (or NADP+) the molecule acquires two electrons and one proton, while the second proton is released into the medium. Thus a typical reaction involving NAD is in the form: NAD+ + 2H -> NADH + H+ Additional roles for NAD in the cell have been suggested, including involvement in transcriptional regulation, longevity, and age-associated diseases. In yeast, it has been shown that NAD affects longevity and transcriptional silencing through the regulation of the Sir2p family of NAD-dependent deacetylases [PMID 12648681, 14724176]. NAD is synthesised via two major pathways in both prokaryotic and eukaryotic systems; the de novo pathway, and the salvage pathway. In the prokaryotic de novo pathway, the nicotinate moiety of NAD is synthesized from L-aspartate (see NAD de novo biosynthesis I, while in eukaryotes the de novo pathway starts with L-tryptophan (NAD de novo biosynthesis II (from tryptophan)). About This Pathway Sirtuins (EC 2.3.1.cc) are a family of NAD+-dependent protein deacetylases that are found in all domains of life. In multicellular organisms, sirtuins deacetylate histones and transcription factors that regulate stress, metabolism, and survival pathways. In yeast, sirtuins regulate gene silencing by histone deacetylation and via formation of 2''-O-acetyl-ADP-ribose. The byproduct of this reaction is nicotinamide. This pathway described the salvage of nicotinamide back to NAD+, in a pathway known as the PNC V cycles.

Steps:
1. nicotinamide + H2O => ammonium + nicotinate (EC 3.5.1.19; NICOTINAMID-RXN)
   enzyme: nicotinamide amidase, encoded by AT1G08980; evidence: PMID 16738862, 17555521, 15749753, 12430025, 12620340. Note: Indole-3-acetic acid (IAA) is a major form of the phytohormone auxin that is found throughout the plant kingdom [PMID 15749753]. This enzyme can catalyze the formation of IAA from indole-3-acetamide (IAM), a metabolite shown to exist in Arabidopsis thaliana grown under sterile conditions, demonstrating that this compound is not coming from bacterial contamination [PMID 12430025]. Unlike similar proteins found in other organisms which act as homodimers, AMI1 appears to exist as a monomer [PMID 12620340, 17555521]. Ser137 is required for AMI1 enzymatic activity [PMID 17555521]. Purified recombinant AMI1 has its highest activity with indole-3-acetamide followed by L-asparagine, 1-naphthalene-acetamide, and nicotinamide [PMID 12620340].
   enzyme: nicotinamidase, encoded by AT5G23230, AT5G23220
   enzyme: nicotinamidase, encoded by AtNIC1 (AT2G22570); activated by Mg2+, Mn2+; inhibited by Fe2+, Cu2+, Zn2+, Fe3+; evidence: PMID 17335512. Note: The cDNA encoding nicotinamidase has been identified and characterized from Arabidopsis thaliana. The molecular function of converting nicotinamide to nicotinic acid under release of ammonia has been confirmed by recombinant expression of the protein in E. coli. In addition, the involvement of the enzyme in the pyridine nucleotide salvage pathway was demonstrated in a nicotinamidase deficient mutant (nic1-1) which was unable to convert nicotinamide and had lower levels of NAD and NADP under normal growth conditions. The mutant was oversensitive towards abscisic acid (ABA) indicating a connection between NAD biosynthesis and pyridine nucleotide salvage pathway through the corresponding signaling pathway [PMID 17335512].
   follows step 5
2. nicotinate + 5-phospho-α-D-ribose 1-pyrophosphate + ATP + H2O => β-nicotinate D-ribonucleotide + pyrophosphate + ADP + phosphate (EC 6.3.4.21; NICOTINATEPRIBOSYLTRANS-RXN)
   enzyme: nicotinate phosphoribosyltransferase, encoded by AT2G23420, AT4G36940
3. β-nicotinate D-ribonucleotide + ATP + H+ => nicotinate adenine dinucleotide + pyrophosphate (EC 2.7.7.18; NICONUCADENYLYLTRAN-RXN)
   enzyme: nicotinate-nucleotide adenylyltransferase, encoded by AT5G55810
4. ATP + nicotinate adenine dinucleotide + L-glutamine + H2O => H+ + L-glutamate + AMP + pyrophosphate + NAD+ (EC 6.3.5.1; NAD-SYNTH-GLN-RXN)
   enzyme: NAD(+) synthase (glutamine-hydrolyzing), encoded by AT1G55090
5. a [histone]-N6-acetyl-L-lysine + NAD+ + H2O => a [histone]-L-lysine + 2''-O-acetyl-ADP-ribose + nicotinamide (EC 2.3.1.286; RXN-15025)
   no enzyme is linked to this step in the database

Genes (8): AMI1, NIC2, NIC1, NIC3, NAPRT2, NAPRT1, NMNAT, AT1G55090
